# 3-Oxopropane-1-sulfonate + CoA + NAD+ <=> 3-Sulfopropionyl-CoA + NADH + H+
KEGG reaction R13573

[Equation]
3-Oxopropane-1-sulfonate + CoA + NAD+ <=> 3-Sulfopropionyl-CoA + NADH + H+

[Compounds]
  NAD+ (C00003, C21H28N7O14P2)
  NADH (C00004, C21H29N7O14P2)
  CoA (C00010, C21H36N7O16P3S)
  H+ (C00080, H)
  3-Oxopropane-1-sulfonate (C22384, C3H6O4S)
  3-Sulfopropionyl-CoA (C23080, C24H40N7O20P3S2)

[Substrate-product pairs]
  3-Oxopropane-1-sulfonate / 3-Sulfopropionyl-CoA (RC00184)

[Pathways]
  Sulfoquinovose metabolism (map00566)

[Enzymes]
  (EC 1.2.1.-)

[Orthologs]
  3-sulfopropionaldehyde dehydrogenase (hpfX, K28639)

[Comment]
  CoA-acylating 3-sulfopropionaldehyde dehydrogenase

[References]
  Chen Y et al. Study of sulfoglycolysis in Enterococcus gilvus reveals a widespread bifurcated pathway for dihydroxypropanesulfonate degradation. iScience 27:111010 (2024) PMID:39429772
